Pathway figure: Targeted therapy in pediatric central nervous system tumors: a review from the National Pediatric Cancer Foundation
Paper: Targeted therapy in pediatric central nervous system tumors: a review from the National Pediatric Cancer Foundation. Benjamin I. Siegel, et al. Front Oncol. 2025;15(NA). PMC11906681, F2
Automatic matches of the figure's words to Homo sapiens gene names (unchecked): SHH, PTCH1, GLI1, GLI2, SMO, SUFU, GLI3

Caption: Schematic representation of the PI3K/mTOR signaling pathway showing target points for therapeutic intervention
